DUX4 (Homo sapiens): relations recorded in Comparative Toxicogenomics Database

DUX4 is affected by Resveratrol [PMID 23557933]; butanal [PMID 26079696]; cadmium atom [PMID 35301059]; tebuconazole [PMID 30458266].